One subsystem of Zhuang2011 - Ecoli FBA with membrane economics (BioModels MODEL1105030000), a genome-scale metabolic model of Escherichia coli: 10 reactions and 13 genes.

- D-Glucose-6-phosphate + Nicotinamide-adenine-dinucleotide-phosphate <=> 6-phospho-D-glucono-1-5-lactone + H + Nicotinamide-adenine-dinucleotide-phosphate--reduced in the cytoplasm. glucose 6 phosphate dehydrogenase (EC 1.1.1.363, 1.1.1.49), encoded by zwf [b1852].
- 6-phospho-D-glucono-1-5-lactone + H2O => 6-Phospho-D-gluconate + H in the cytoplasm. 6 phosphogluconolactonase (EC 3.1.1.31), encoded by pgl [b0767].
- 6-Phospho-D-gluconate => 2-Dehydro-3-deoxy-D-gluconate-6-phosphate + H2O in the cytoplasm. 6 phosphogluconate dehydratase (EC 4.2.1.12), encoded by edd [b1851].
- 2-Dehydro-3-deoxy-D-gluconate-6-phosphate => Glyceraldehyde-3-phosphate + Pyruvate in the cytoplasm. 2 dehydro 3 deoxy phosphogluconate aldolase (EC 4.1.2.14, 4.1.2.55), encoded by eda [b1850].
- Glyceraldehyde-3-phosphate + Sedoheptulose-7-phosphate <=> D-Erythrose-4-phosphate + D-Fructose-6-phosphate in the cytoplasm. transaldolase (EC 2.2.1.2), encoded by talA [b2464] or talB [b0008].
- D-Erythrose-4-phosphate + D-Xylulose-5-phosphate <=> D-Fructose-6-phosphate + Glyceraldehyde-3-phosphate in the cytoplasm. transketolase (EC 2.2.1.1), encoded by tktA [b2935] or tktB [b2465].
- alpha-D-Ribose-5-phosphate + D-Xylulose-5-phosphate <=> Glyceraldehyde-3-phosphate + Sedoheptulose-7-phosphate in the cytoplasm. transketolase (EC 2.2.1.1), encoded by tktA [b2935] or tktB [b2465].
- 6-Phospho-D-gluconate + Nicotinamide-adenine-dinucleotide-phosphate => CO2 + Nicotinamide-adenine-dinucleotide-phosphate--reduced + D-Ribulose-5-phosphate in the cytoplasm. phosphogluconate dehydrogenase (EC 1.1.1.351, 1.1.1.44), encoded by gnd [b2029].
- D-Ribulose-5-phosphate <=> D-Xylulose-5-phosphate in the cytoplasm. ribulose 5 phosphate 3 epimerase (EC 5.1.3.1), encoded by rpe [b3386] or sgcE [b4301].
- alpha-D-Ribose-5-phosphate <=> D-Ribulose-5-phosphate in the cytoplasm. ribose 5 phosphate isomerase (EC 5.3.1.6), encoded by rpiA [b2914] or rpiB [b4090].

Subsystem: Pentose Phosphate Pathway